Cholinergic synapse
Signed signalling graph, receptors to effectors. Organism: Homo sapiens.

- acetylcholine activates (+) CHRNA3; CHRM5; CHRM1; CHRM3; CHRM4; CHRM2; CHRNA7
- CHRNA7 activates (+) Ion channel
- CHRM4 activates (+) GNB5
- CHRM2 activates (+) GNB5
- GNB5 (any of GNB5, GNAI1, GNAI2, GNAI3, GNAO1, GNB1, GNB2, GNB3, GNG3, GNG4, GNG5, GNG7, GNG10, GNG11, GNGT1, GNGT2, GNG13, GNG2, GNG12, GNB4, GNG8) activates (+) PIK3R5; KCNJ3
- GNB5 (any of GNB5, GNAI1, GNAI2, GNAI3, GNAO1, GNB1, GNB2, GNB3, GNG3, GNG4, GNG5, GNG7, GNG10, GNG11, GNGT1, GNGT2, GNG13, GNG2, GNG12, GNB4, GNG8) inhibits (-) ADCY1
- KCNJ3 (any of KCNJ3, KCNJ6) activates (+) Ion channel
- PIK3R5 (any of PIK3R5, PIK3CG, PIK3R1, PIK3R2, PIK3R3) activates (+) HRAS
- HRAS (any of HRAS, KRAS, NRAS) activates (+) MAP2K1
- MAP2K1 activates (+) MAPK1
- MAPK1 (any of MAPK1, MAPK3) activates (+) FOS
- GNB5 (any of GNB5, GNAI1, GNAI2, GNAI3, GNAO1, GNB1, GNB2, GNB3, GNG3, GNG4, GNG5, GNG7, GNG10, GNG11, GNGT1, GNGT2, GNG13, GNG2, GNG12, GNB4, GNG8) inhibits (-) CACNA1A
- CACNA1A (any of CACNA1A, CACNA1B) activates (+) Calcium channel
- CHRM3 activates (+) GNA11
- CHRM1 activates (+) GNA11
- CHRM5 activates (+) GNA11
- GNA11 (any of GNA11, GNAQ) activates (+) PLCB1
- PLCB1 (any of PLCB1, PLCB2, PLCB3, PLCB4) activates (+) 1D-myo-inositol 1,4,5-trisphosphate; diglyceride
- diglyceride activates (+) PRKCA
- 1D-myo-inositol 1,4,5-trisphosphate activates (+) ITPR1
- ITPR1 (any of ITPR1, ITPR2, ITPR3) activates (+) Calcium channel
- CHRNA3 (any of CHRNA3, CHRNA4, CHRNA7, CHRNB2, CHRNB4, CHRNA6) activates (+) JAK2
- JAK2 activates (+) PIK3R5
- calcium atom activates (+) PRKCA
- PRKCA (any of PRKCA, PRKCB, PRKCG) activates (+) Apoptosis / Biological rhythms
- PRKACA (any of PRKACA, PRKACB, PRKACG) activates (+) ADCY1; sodium atom; MAPK1
- sodium atom activates (+) CAMK4; FYN
- FYN activates (+) PIK3R5
- PIK3R5 (any of PIK3R5, PIK3CA, PIK3CB, PIK3CD, PIK3CG, PIK3R1, PIK3R2, PIK3R3) activates (+) AKT3
- AKT3 (any of AKT3, AKT1, AKT2) activates (+) BCL2
- BCL2 activates (+) Apoptosis
- CAMK4 (any of CAMK4, CAMK2A, CAMK2B, CAMK2D, CAMK2G) activates (+) MAPK1
- MAPK1 (any of MAPK1, MAPK3) activates (+) CREB3
- CREB3 (any of CREB3, CREB1, CREB3L4, ATF4, CREB3L2, CREB3L3, CREB3L1, CREB5) activates (+) Unfolded protein response / Biological rhythms / Transcription regulation
- ADCY1 (any of ADCY1, ADCY2, ADCY3, ADCY5, ADCY6, ADCY7, ADCY8, ADCY9, ADCY4) activates (+) 3',5'-cyclic AMP
- 3',5'-cyclic AMP activates (+) PRKACA

Genes (94): ADCY1, ADCY2, ADCY3, ADCY4, ADCY5, ADCY6, ADCY7, ADCY8, ADCY9, AKT1, AKT2, AKT3, ATF4, BCL2, CACNA1A, CACNA1B, CAMK2A, CAMK2B, CAMK2D, CAMK2G, CAMK4, CHRM1, CHRM2, CHRM3, CHRM4, CHRM5, CHRNA3, CHRNA4, CHRNA6, CHRNA7, CHRNB2, CHRNB4, CREB1, CREB3, CREB3L1, CREB3L2, CREB3L3, CREB3L4, CREB5, FOS, FYN, GNA11, GNAI1, GNAI2, GNAI3, GNAO1, GNAQ, GNB1, GNB2, GNB3, GNB4, GNB5, GNG10, GNG11, GNG12, GNG13, GNG2, GNG3, GNG4, GNG5, GNG7, GNG8, GNGT1, GNGT2, HRAS, ITPR1, ITPR2, ITPR3, JAK2, KCNJ3, KCNJ6, KRAS, MAP2K1, MAPK1, MAPK3, NRAS, PIK3CA, PIK3CB, PIK3CD, PIK3CG, PIK3R1, PIK3R2, PIK3R3, PIK3R5, PLCB1, PLCB2, PLCB3, PLCB4, PRKACA, PRKACB, PRKACG, PRKCA, PRKCB, PRKCG